Organism: Homo sapiens
Source: PhosphoSitePlus regulatory sites

Modified sites with a known effect (1):
- S502 phosphorylation: VDINEMEsPLATRNR | function: protein conformation; enzymatic activity, induced | process: carcinogenesis, induced | PMID 35984649

Protein: NT5C2 (5'-nucleotidase, cytosolic II)
Protein type: Cofactor and Vitamin Metabolism - nicotinate and nicotinamide; EC 3.1.3.5; Hydrolase; Nucleotide Metabolism - purine; Nucleotide Metabolism - pyrimidine
UniProt: P49902
